Organism: Rhodospirillum rubrum ATCC 11170
Source: RegPrecise 3
Regulator type: Transcription factor
Regulation mode: repressor
Size: 2 genes in 1 operons
Method: comparative genomics reconstruction; positions are relative to the first gene's start codon

Regulated operons:
- groS-groL. Site: TTAGCACTCGCCGGGTGGGAGTGCTAA at -94 (score 7.4). Genes: groS (Rru_A0586): Heat shock protein 60 family co-chaperone GroES; groL (Rru_A0587): Heat shock protein 60 family chaperone GroEL.

Regulon: HrcA regulon
Biological process: Heat shock response
Effector: Heat shock
Regulator family: HrcA
Regulator locus tag: Rru_A3642
Regulog: HrcA - Rhodospirillales
